A KEGG ortholog group

[Reactions catalysed]
  D-Glucose + Quinone <=> D-Glucono-1,5-lactone + Hydroquinone (R00305)

[Pathways]
  Pentose phosphate pathway (map00030)
  Metabolic pathways (map01100)
  Biosynthesis of secondary metabolites (map01110)

[Functional classification]
  Enzymes > 1. Oxidoreductases > 1.1  Acting on the CH-OH group of donors > 1.1.5  With a quinone or similar compound as acceptor > 1.1.5.9  this ortholog

Name of this ortholog: glucose 1-dehydrogenase (FAD, quinone)
KEGG ortholog K00115
Symbol: GLD
EC: 1.1.5.9

[Genes in model organisms]
  Drosophila melanogaster (fruit fly): Gld, CG12398

[Cross-references]
  GO: 0004344

[References]
  Krasney PA et al. Evolution of the glucose dehydrogenase gene in Drosophila. Mol Biol Evol 7:155-77 (1990) PMID:2108306
  Cavener DR and MacIntyre RJ. Biphasic expression and function of glucose dehydrogenase in Drosophila melanogaster. Proc Natl Acad Sci U S A 80:6286-8 (1983) PMID:6413974
